Text mining of the figure suggests these Homo sapiens genes: RCE1

Caption: Unigenes predicted to be involved in the terpenoid backbone biosynthesis pathway. Green indicates genes with significantly decreasing expression; white indicates genes that were not identified in the expression profile analysis; blue indicates genes predicted to be involved in the pathway. HAs seedlings of Panax notoginseng stressed by arsenic (40 mg L−1 Na2HAsO4·7H2O) for 14 days. CK seedlings for control
Paper: Illumina-based transcriptomic profiling of Panax notoginseng in response to arsenic stress. Yanfang Liu, et al. Bot Stud. 2016 Dec;57:13. PMC5432919, F4
Pathway figure: Unigenes predicted to be involved in the terpenoid backbone biosynthesis pathway
